A lipid-related gene of Macaca mulatta (LIPID MAPS Proteome Database).

KEGG pathways: Metabolic pathways; Mucin type O-Glycan biosynthesis; O-glycan biosynthesis, mucin type core
GO function: transferase activity, transferring glycosyl groups (IEA)
GO process: spermatid development (IEA)
Domains: Glycosyltransferase 2-like; Nucleotide-diphospho-sugar transferases

Together, these records describe Galntl5, polypeptide N-acetylgalactosaminyltransferase-like 5 (Macaca mulatta).